cycloxaprid
Nilaparvata lugens, Comparative Toxicogenomics Database, MeSH C583366

Effects on cell and tissue processes:
- [clothianidin results in decreased response to insecticide] which results in decreased susceptibility to cycloxaprid, in Body Regions (PMID 30765055)
- [nitenpyram results in decreased response to insecticide] which results in decreased susceptibility to cycloxaprid (PMID 31153474)
- [sulfoxaflor results in decreased response to insecticide] which results in decreased susceptibility to cycloxaprid, in Tissues (PMID 30488546)
